Viridiplantae: enzymatic reactions outside pathways, no EC number (part 3 of 3)

Source: PlantCyc

Reactions (part 3 of 3):
- (2E,6E)-farnesyl pyrophosphate + H2O => (-)-α-bisabolol + pyrophosphate (RXN-12516)
   enzyme: α-bisabolol synthase [Vitis vinifera], encoded by VvPNbCur; evidence: PMID 20964856. Note: VvPNbCur is a terpene synthase enzyme found in the Pinot Noir variety of wine grapes. In vitro assays revealed that this enzyme makes a variety of products when incubated with isoprenoid precusors such as FPP. (-)-β-curcumene (22%) is the most prevalent reaction product, followed by (E) γ-bisabolene (18%), (+)-isoitalicene (16%), and (-)-α-bisabolol (14%). Several other minor products were also produced by VvPNbCur, including (S)-β-bisabolene (7%), (+)-epi-β-santalene (7%), (E)-β-farnesene (3 %), γ-curcumene (3%), and (Z)-α-bergomotene. Three unknown compounds were also produced at small levels, each accounting for 5% or less of the total accumulation of compounds.
- UDP-α-D-glucose + NADPH + H+ => UDP-β-L-rhamnose + NADP+ + H2O (RXN-5482)
   enzyme: UDP-L-rhamnose synthase [Arabidopsis thaliana], encoded by RHM3 (AT3G14790); evidence: PMID 17190829, 14671019. Note: The Arabidopsis thaliana genome contains three similar genes that were named RHM1, RHM2 and RHM3. All three genes encode trifunctional proteins that catalyze the three reactions that are required to convert UDP-α-D-glucose to UDP-β-L-rhamnose: UDP-D-glucose 4,6-dehydratase; UDP-4-dehydro-6-deoxy-D-glucose 3,5-epimerase; and UDP-4-dehydro-L-rhamnose 4-reductase. Functional domain analysis showed that the N-terminal region of these proteins is responsible for the first activity, while the C-terminal region carries out the two following activities. Mutations in RHM2 resulted in mucilage defects in seeds, due to defficiency of rhamnogalactan. All three genes were expressed in protease-deficient Saccharomyces cerevisiae yeast cells, and assays performed with the cytoplasmic fraction of the recombinant yeast cells have shown that all three enzymes are trifunctional and catalyze all three functions. Arabidopsis plants deficient in RHM2 contain only 35 to 45% of the wild type-content of rhamnose in their seed mucilage.
   enzyme: UDP-L-rhamnose synthase [Arabidopsis thaliana], encoded by MUM4 (AT1G53500); evidence: PMID 11554483, 14701918, 15134748, 14671019. Note: Arabidopsis plants deficient in MUM4 only contain 35 to 45% of the wild type-content of rhamnose in their seed mucilage. This enzyme, the gene of which has very high sequence similarity to bacterial rhamnose synthesis genes, is postulated to have UDP-4-keto-6-deoxy-D-glucose 3,5-epimerase-4-reductase activity and can catalyze the conversion of UDP-D-glucose into UDP-L-rhamnose. This observation is corroborated by the heterologous expression of a MUM4 paralog, RHM1, in E.coli which resulted in an enzyme fraction which converts UDP-D-glucose into a product that comigrates with rhamnose. The enzyme has not been purified at the time of this review and further analysis is required to confirm its catalytic activity. MUM4 has two paralogs in Arabidopsis: RHM1 and RHM3.
- L-lysine + pyruvate => 6-amino-2-oxohexanoate + L-alanine (RXN4FS-17)
   enzyme: Aminotransferase ALD1, chloroplastic, encoded by ALD1 (AT2G13810.1)
- an apo-[FeFe] hydrogenase subunit => an active [FeFe] hydrogenase subunit (RXN-13833)
   enzyme: iron hydrogenase assembly [Chlamydomonas reinhardtii], encoded by HYDG; evidence: PMID 15082711. Note: HYDG is a member of the radical S-adenosyl-L-methionine (SAM) superfamily of proteins required for the maturation and activation of the iron hydrogenase HYDA1, and presumably the closely related HYDA2 protein. HYDG transcript levels, like those of its targets HYDA1 and HYDA2, are induced by anerobic conditions. This enzyme has homology to a prokaryotic protein, HydG. In prokaryotes, the HydG gene is typically located adjacent to the genes of two other putative assembly proteins, HydE and HydF found only in species that have iron hydrogenases. Domains homologous to both of those proteins are found in the HYDEF protein that is also required for HYDA1 assembly.
   enzyme: Fe hydrogenase assembly [Chlamydomonas reinhardtii], encoded by HYDEF; evidence: PMID 15082711. Note: HYDEF is a member of the radical S-adenosyl-L-methionine (SAM) superfamily of proteins required for the maturation and activation of the iron hydrogenase HYDA1 [PMID 19117946, 15082711, 15667277], and presumably the closely related HYDA2 protein. HYDEF transcript levels, like those of its targets HYDA1 and HYDA2, are induced by anerobic conditions. This enzyme has homology to two distinct prokaryotic proteins, HydE and HydF found only in species that have iron hydrogenases. These genes are typically found in association with a HydG gene in those species. The orthologous HYDG ortholog in Chlamydonomonas is also required for HYDA1 assembly.
- a [glycerolipid]-γ-linolenate <=> di-homo-γ-linolenate (RXN-8345)
   enzyme: γ-linolenate elongase [Physcomitrium patens], encoded by PSE1; located in endoplasmic reticulum; evidence: PMID 12164806. Note: The Physcomitrella patens PSE1, a component of Δ6 elongase, is highly selective for delta6 polyunsaturated fatty acids. PSE1 is a single copy gene in P. patens. It has no sequence similarity to plant KCS/FAE family.
- obtusifoliol + dioxygen + a reduced [NADPH-hemoprotein reductase] => 30-hydroxyobtusifoliol + H2O + an oxidized [NADPH-hemoprotein reductase] (RXN-19831)
   enzyme: obtusifoliol 14α-demethylase [Solanum lycopersicum], encoded by CYP51 (100736446); evidence: PMID 25217510, 28005066. Note: Using an combined approach of transcript co-expression of the first committed cholesterogenesis enzyme in tomato, i.e. the sterol side chain reductase 2 encoded by SSR2 as probe and proteomics data obtained from tomato fruit, skin and flesh tissue corroborating the transcriptome data, resulted in the identification of gene candidates involved in both cholesterol biosynthesis (plants) and phytosterol biosynthesis (plants). Tomato plants VIGS silenced for the sterol 14α-demethylase (CYP51) significantly accumulated 31-norcycloartanol which is the immediate precursor for 4α,14α-dimethyl-cholesta-8-enol, the substrate for the 14α-demethylase. From the metabolic profile data it was concluded that the CYP51 encoded protein catalyzes the conversion of 4α,14α-dimethyl-cholesta-8-enol to 4α-methyl-cholesta-8,14-dienol, hence acting as 4α,14α-dimethyl-cholesta-8-enol 14α-demethylase in cholesterol biosynthesis (plants). It has already been reported that CYP51 is involved in the phytosterol biosynthesis (plants), catalyzing the 14α-demethylation of obtusifoliol in a sequence of reaction steps to 4α-methyl-5α-ergosta-8,14,24(28)-trien-3β-ol.
   enzyme: obtusifoliol 14α-demethylase [Nicotiana benthamiana], encoded by CYP51; evidence: PMID 25217510, 28005066. Note: Using an combined approach of transcript co-expression of the first committed cholesterogenesis enzyme in tomato, i.e. the sterol side chain reductase 2 encoded by SSR2 as probe and proteomics data obtained from tomato fruit, skin and flesh tissue corroborating the transcriptome data, resulted in the identification of gene candidates involved in both cholesterol biosynthesis (plants) and phytosterol biosynthesis (plants). Using the gene candidates for sterol biosynthetic pathways from Solanum lycopersicum allowed the identification of the homologous set of genes in Nicotiana benthamiana. Nicotiana benthamiana plants VIGS silenced for the sterol 14α-demethylase (CYP51) significantly accumulated 4α,14α-dimethyl-cholesta-8-enol and obtusifoliol|, the substrates for the 14α-demethylase in cholesterol biosynthesis (plants) and phytosterol biosynthesis (plants), respectively. From those metabolic profile data indicating the blocked reactions it was concluded that the Nicotiana benthamiana CYP51 encoded protein catalyzes the conversion of 4α,14α-dimethyl-cholesta-8-enol to 4α-methyl-cholesta-8,14-dienol, hence acting as 4α,14α-dimethyl-cholesta-8-enol 14α-demethylase in cholesterol biosynthesis (plants) and as obtusifoliol 14α-demethylase in phytosterol biosynthesis (plants) producing 4α-methyl-5α-ergosta-8,14,24(28)-trien-3β-ol from obtusifoliol in a sequence of reaction steps.
- H+ + L-glutamate + ATP + NADPH <=> ADP + L-glutamate 5-semialdehyde + NADP+ + phosphate (PROLINE-MULTI)
   enzyme: δ1-pyrroline-5-carboxylate synthetase [Vigna aconitifolia], encoded by G-5881; inhibited by ADP (competitive), L-proline (competitive); evidence: PMID 1384052, 7657626, 9351242, 15032841. Note: The mothbean delta1-pyrroline-5-carboxylate synthetase (P5CS) has both gamma-glutamyl kinase and glutamic-gamma-semialdehyde dehydrogenase activities. The two enzymatic domains correspond to the ProB and ProA proteins of E. coli. The gamma-glutamyl kinase activity of the mothbean P5CS is 50% inhibited by 6 mM proline. The E.coli gamma-glutamyl kinase (ProB) is 30 times more sensitive to proline feedback regulation, which showed a 50% inhibition at 0.2 mM proline. A point mutation that changed the residue 129 of the mothbean P5CS from alanine to phenylalanine significantly reduced the proline feedback inhibition. There are two P5CS genes in the Arabidopsis genome. Both genes are induced by drought, salt and ABA. The two genes are however differentially regulated at tissue level. The AtP5CS1 gene is expressed in non-dividing mature tissues, whereas, the AtP5CS2 gene is mainly expressed in dividing tissues. There are two P5CS genes in Medicago. Measurement of transcripts level of the two genes under normal and salt-stressed conditions indicated that P5CS1 is the housekeeping isoform and that P5CS2 is a stress-specific isoform.
   enzyme: δ1-pyrroline-5-carboxylate synthetase [Arabidopsis thaliana], encoded by P5CS1 (AT2G39800); evidence: PMID 1384052, 7657626, 9351242, 15032841. Note: The mothbean delta1-pyrroline-5-carboxylate synthetase (P5CS) has both gamma-glutamyl kinase and glutamic-gamma-semialdehyde dehydrogenase activities. The two enzymatic domains correspond to the ProB and ProA proteins of Escherichia coli. The gamma-glutamyl kinase activity of the mothbean P5CS is 50% inhibited by 6 mM proline. The E.coli gamma-glutamyl kinase (ProB) is 30 times more sensitive to proline feedback regulation, which showed a 50% inhibition at 0.2 mM proline. A point mutation that changed the residue 129 of the mothbean P5CS from alanine to phenylalanine significantly reduced the proline feedback inhibition. There are two P5CS genes in the Arabidopsis genome. Both genes are induced by drought, salt and ABA. The two genes are however differentially regulated at tissue level. The AtP5CS1 gene is expressed in non-dividing mature tissues, whereas, the AtP5CS2 gene is mainly expressed in dividing tissues. There are two P5CS genes in Medicago. Measurement of transcripts level of the two genes under normal and salt-stressed conditions indicated that P5CS1 is the housekeeping isoform and that P5CS2 is a stress-specific isoform.
- stearidonate + a malonyl-[acp] + NADPH + H+ <=> icosatetraenoate + ACP + CO2 + H2O + NADP+ (RXN-8349)
   enzyme: octadecatetraenoate elongase [Physcomitrium patens], encoded by PSE1; located in endoplasmic reticulum; evidence: PMID 12164806. Note: The Physcomitrella patens PSE1, a component of Δ6 elongase, is highly selective for delta6 polyunsaturated fatty acids. PSE1 is a single copy gene in P. patens. It has no sequence similarity to plant KCS/FAE family.
- ribose-1-arsenate + dihydrolipoate + H+ => D-ribofuranose + arsenite + (R)-lipoate (RXN-7002; spontaneous)
   enzyme: arsenate reductase [Arabidopsis thaliana], encoded by AT5G03455
- S-adenosyl-L-methionine + a 1,2-diacyl-sn-glycerol <=> S-adenosyl-L-homocysteine + a diacylglyceryl-N,N,N-trimethylhomoserine (RXN4LZ-39)
   enzyme: ENZRXN4LZ-7106 [Chlamydomonas reinhardtii], encoded by Cre07.g324200; evidence: PMID 15701786. Note: Multidomain fusion of bacterial BtaA and BtaB-like domains for synthesis of the major extraplastidic lipid diacylglyceryl-N,N,N-trimethylhomoserine. MapMan: 16.4.2 secondary metabolism.N misc.betaine MapMan: 11.3 lipid metabolism.Phospholipid synthesis
- a 3'-hydroxy flavanone + a reduced [NADPH-hemoprotein reductase] + dioxygen => a 3',5'-dihydroxy isoflavanone + an oxidized [NADPH-hemoprotein reductase] + H2O (EC 1.14.13.88; RXN-8671)
   enzyme: flavonoid 3',5'-hydroxylase [Petunia x hybrida], encoded by Hf2; evidence: PMID 10476065, 8232589. Note: Two genetic loci controlling flavonoid 3',5'-hydroxylase (F3',5'H) in Petunia x hybrida, i.e. Hf1 and Hf2 have been analyzed and the corresponding cDNA's isolated. Hf2 was found to control the F3',5'H activity only in the limb but not in the tube of the flower. The molecular function of the cDNA was confirmed by recombinant expression of the enzyme in yeast being able to 3',5'-hydroxylate naringenin and dihydroquercetin to form pentahydroxyflavanone (via eriodictyol - ) and dihydromyricetin, respectively. In addition, the complementation of the F3',5'H gene was demonstrated based upon a color change in transgenic petunia expressing the sense construct of the F3',5'H cDNA.
   enzyme: flavonoid 3',5'-hydroxylase [Petunia x hybrida], encoded by Hf1; evidence: PMID 10476065, 8232589. Note: Two genetic loci controlling flavonoid 3',5'-hydroxylase (F3',5'H) in Petunia x hybrida, i.e. Hf1 and Hf2 have been analyzed and the corresponding cDNA's isolated. Hf1 was found to control the F3',5'H activity in both the limb and the tube of the flower. The molecular function of the cDNA was confirmed by recombinant expression of the enzyme in yeast being able to 3',5'-hydroxylate naringenin and dihydroquercetin to form pentahydroxyflavanone (via eriodictyol - ) and dihydromyricetin, respectively. In addition, the complementation of the F3',5'H gene was demonstrated based upon a color change in transgenic petunia expressing the sense construct of the F3',5'H cDNA.
   enzyme: flavonoid 3',5'-hydroxylase [Eustoma grandiflorum], encoded by TG1; evidence: PMID 10567704. Note: The cDNA encoding the flavonoid 3',5'-hydroxylase (F3'5'H) in Eustoma exaltatum russellianum was isolated and the molecular function of the enzyme demonstrated by enzyme complementation in Solanum and Petunia mutants lacking the enzyme. The activity of F3'5'H was easily detectable monitoring the flower color of the control and transgenic plants. The introduced F3'5'H changed the anthocyanin composition from 3'-hydroxylated compounds dominating the control plants to predominantly 3',5'-hydroxylated compounds in the transgenic plants.
- ent-isokaurene + dioxygen + a reduced [NADPH-hemoprotein reductase] => ent-isokauren-2β-ol + H2O + an oxidized [NADPH-hemoprotein reductase] (RXN-12879)
   enzyme: ent-isokaurene-C2-hydroxylase [Oryza sativa], encoded by CYP71Z6; evidence: PMID 21985968, 17634747. Note: The cDNA for a diterpene olefin 2α-hydroxylase from Oryza sativa has been codon optimized, N-terminally modified and expressed in E. coli. The cytochrome P450 dependent monooxygenase (CYP71Z6) very specifically hydroxylates ent-isokaurene at C-2α forming the respective ent-2α-hydroxyisokaurene which is an presumed intermediate in oryzalide A biosynthesis. CYP71Z6 is considered an original gene recruited into the chromosome 2 biosynthetic gene cluster. The proposed involvement of the gene in oryzalide A biosynthesis is supported by its co-regulation with the kaurene-synthase-like KSL6 which produces the precursor substrate for CYP71Z6.
   enzyme: enzyme, encoded by Pavir.1KG382400, Pavir.1NG309700, Pavir.1NG304500, Pavir.1KG382300, Pavir.1KG341400
   enzyme: enzyme [Zea mays], gene not recorded (protein Zm00001d014136_P001)
- nicotinate + 1-methylpyrrolinium <=> (S)-nicotine (RXN-8247)
   enzyme: nicotine synthase [Nicotiana tabacum], gene not recorded; activated by Mg2+, Fe2+; inhibited by FAD, NADH, ATP, FMN, 5,6,7,8-tetrahydrofolate. Note: Nicotine synthase activity was detected in a crude enzyme preparation from Nicotiana tabacum. Enzyme assay with the crude extracts indicated the formation of nicotine from nicotinic acid and N-methyl-delta1-pyrrolinium chloride. Oxygen is necessary for the enzyme activity.
